Complex: NRIP1-THRB complex
Species: Homo sapiens
Database: CORUM
Functions: nucleus
Drugs: Using GST-pulldown experiments, it was shown that (the non-FDA approved drug) TRIAC has no influence on the formation of the NRIP1-THRB complex (PMID: 9626662).
Cell line: in vitro
Purification: gst pull down
Reference: PMID 9626662

Subunits (2):
- NRIP1 (nuclear receptor interacting protein 1): Nuclear receptor-interacting protein 1
- THRB (thyroid hormone receptor beta): Thyroid hormone receptor beta
